RHEA:88175: oleandomycin + CTP = oleandomycin 2'-O-phosphate + CDP + H(+)

Left side:
- oleandomycin [oleandomycin(1+)]: CHEBI:57933; formula C35H62NO12, charge 1; SMILES CO[C@H]1C[C@H](O[C@H]2[C@H](C)[C@@H](O[C@@H]3O[C@H](C)C[C@H]([NH+](C)C)[C@H]3O)[C@@H](C)C[C@@]3(CO3)C(=O)[C@H](C)[C@@H](O)[C@@H](C)[C@@H](C)OC(=O)[C@@H]2C)O[C@@H](C)[C@@H]1O
- CTP [CTP(4−)]: CHEBI:37563; formula C9H12N3O14P3, charge -4; SMILES Nc1ccn([C@@H]2O[C@H](COP(=O)([O-])OP(=O)([O-])OP(=O)([O-])[O-])[C@@H](O)[C@H]2O)c(=O)n1
Right side:
- oleandomycin 2'-O-phosphate [oleandomycin 2'-O-phosphate(1−)]: CHEBI:57607; formula C35H61NO15P, charge -1; SMILES CO[C@H]1C[C@H](O[C@H]2[C@H](C)[C@@H](O[C@@H]3O[C@H](C)C[C@H]([NH+](C)C)[C@H]3OP(=O)([O-])[O-])[C@@H](C)C[C@@]3(CO3)C(=O)[C@H](C)[C@@H](O)[C@@H](C)[C@@H](C)OC(=O)[C@@H]2C)O[C@@H](C)[C@@H]1O
- CDP [CDP(3−)]: CHEBI:58069; formula C9H12N3O11P2, charge -3; SMILES Nc1ccn([C@@H]2O[C@H](COP(=O)([O-])OP(=O)([O-])[O-])[C@@H](O)[C@H]2O)c(=O)n1
- H(+) [hydron]: CHEBI:15378; formula H, charge 1; SMILES [H+]
Status: approved, chemically balanced.

Enzymes curated in Swiss-Prot (1 proteins, 1 organisms):
- Escherichia coli: mphA, Macrolide 2'-phosphotransferase I protein MphA (Q47396; curator inference; PMID:2478074)

Literature: PMID:1330822
